# conserved hypothetical protein (PA5019); also called yhiR

Organism: Pseudomonas aeruginosa PAO1
Location: Cytoplasmic
General function: rRNA base methylation
Specific function: rRNA methyltransferase activity